Ltf (MGI:MGI:96837)
GO-CAM causal activity model. Organism: Mus musculus.

Annotated activities:
- Ltf has heparin binding [GO_REF:0000008]
- Ltf has peptidase activity [PMID 15572693]
Other statements:
- Ltf (located in cytoplasm (part of neutrophil)) [PMID 17023661]
- Ltf (located in secretory granule) [GO_REF:0000008]